Multiple Roles of the Cytosolic Adapter Proteins ADAP, SKAP1 and SKAP2 for TCR/CD3 -Mediated Signaling Events
The Multiple Roles of the Cytosolic Adapter Proteins ADAP, SKAP1 and SKAP2 for TCR/CD3 -Mediated Signaling Events. Nirdosh Dadwal, et al. Front Immunol. 2021;12:703534. PMC8290198, F1

TCR/CD3 machinery leading to gene regulation and integrin activation. Upon TCR/CD3 complex stimulation, activated Lck phosphorylates ITAMs of the CD3 complex allowing recruitment and activation of ZAP-70. Active ZAP-70 phosphorylates the adapter proteins LAT and SLP-76, thus facilitating the formation of the LAT signalosome (includes LAT, SLP-76, Gads, Grb2, PLCγ1, ITK, ADAP, and SKAP1). ITK phosphorylates PLCγ1 which subsequently hydrolyses PIP2 into DAG and IP3. IP3 induces a signaling pathway for activation of the transcription factor NFAT into the nucleus whereas DAG activates two different transcription factors, NFκB (via the CBM/ADAP complex) and AP1 (Ras/ERK1/2 pathway). Translocation of these transcription factors into the nucleus facilitates T-cell activation and synthesis of IL-2 to support T-cell proliferation and differentiation. At the same time, two LFA-1-activating signaling complexe with the ADAP/SKAP1-modules as core elements are recruited to the cytoplasmic tails of LFA-1 promoting its activation for ICAM-binding. One LFA-1-activating signaling complexe binds to the cytoplasmatic domain of the LFA-1 α-chain (CD11a) chain consists of ADAP/SKAP1/RAPL/Rap1/Mst1 while the other complex is associated to the cytoplasmatic domain of the LFA-1 β-chain (CD18) contains ADAP/SKAP1/RIAM/Mst1/Rap1 connecting Talin and Kindlin-3 to LFA-1 and F-actin.

Automatic matches of the figure's words to Homo sapiens gene names (unchecked): GRB2, CD4, LCK, PLCG1, ITK, CD28, SKAP1, CD69, MST1
Automatic matches of the figure's words to Mus musculus gene names (unchecked): ras, Grb2, Cd4, Lck, Plcg1, Itk, Cd28, Skap1, Cd69, Mst1
